A KEGG ortholog group

Diseases
* Autosomal recessive intellectual developmental disorder (H00768)

Functional classification
* KEGG Orthology (KO) > Brite Hierarchies > Protein families: genetic information processing > Membrane trafficking
* Membrane trafficking > Endosome - Golgi transport > Tethering complex > TRAPP complex II

The ortholog described above: trafficking protein particle complex subunit 9
KEGG ortholog K20306
Symbol: TRAPPC9, TRS120

Genes in model organisms
* Homo sapiens (human): TRAPPC9
* Mus musculus (house mouse): Trappc9
* Drosophila melanogaster (fruit fly): brun
* Caenorhabditis elegans (nematode): trpp-9
* Saccharomyces cerevisiae (budding yeast): TRS120
* Arabidopsis thaliana (thale cress): TRS120
* Rattus norvegicus (rat): Trappc9
* Danio rerio (zebrafish): trappc9
* Schizosaccharomyces pombe (fission yeast): trs120
* Oryza sativa japonica (Japanese rice): TRS120

References
* Yip CK et al. Molecular architecture of the TRAPPII complex and implications for vesicle tethering. Nat Struct Mol Biol 17:1298-304 (2010) doi:10.1038/nsmb.1914
